The Multidrug/Oligosaccharidyl-lipid/Polysaccharide (MOP) Flippase Superfamily (TC 2.A.66)

Transporter Classification Database family. Class 2: Electrochemical Potential-driven Transporters; subclass 2.A: Porters (uniporters, symporters, antiporters). Superfamily: Multidrug/Oligosaccharidyl-lipid/Polysaccharide Flippase (MOP) Superfamily.

The MOP flippase superfamily includes eight distantly related families, five for which functional data are available: One ubiquitous family (MATE) specific for drugs, one (PST) specific for polysaccharides and/or their lipid-linked precursors in prokaryotes, one (OLF) specific for lipid-linked oligosaccharide precursors of glycoproteins in eukaryotes, one (AgnG) which includes a single functionally characterized member that extrudes the antibiotic, Agrocin 84, and one (MVI) of unknown transport function. The OLF family is found in the endoplasmic reticular membranes of eukaryotes. A broadly conserved Na+-binding site has been identified in the N-lobe of prokaryotic multidrug MATE transporters (Ficici et al. 2018).

All functionally characterized members of the MOP superfamily catalyze efflux of their substrates, presumably by cation antiport. Members of this family have been reported to have the MATE fold (Ferrada and Superti-Furga 2022). MATEs have been described as transporting primary and secondary metabolites, such as terpenoids, phenols, flavonoids, nicotine, alkaloids, phytohormones, proanthocyanidin, and anthocyanins (Saad et al. 2023).

2.A.66.1 The Multi Antimicrobial Extrusion (MATE) Family

The MATE family includes a functionally characterized multidrug efflux system from Vibrio parahaemolyticus NorM, and several homologues from other closely related bacteria that function by a drug:Na+ antiport mechanism, a putative ethionine resistance protein of Saccharomyces cerevisiae, a cationic drug efflux pump in A. thaliana and the functionally uncharacterized DNA damage-inducible protein F (DinF) of E. coli. The bacterial proteins are of about 450 amino acyl residues in length and exhibit 12 putative TMS. They arose by an internal gene duplication event from a primordial 6 TMS encoding genetic element. The yeast proteins are larger (up to about 700 residues) and exhibit about 12 TMSs. A conserved binding site in the N-lobe of prokaryotic MATE transporters suggests a role for Na+ in ion-coupled drug efflux (Castellano et al. 2021).

Human MATE1 (hMATE1) is an electroneutral H+/organic cation (OC) exchanger responsible for the final excretion step of structurally unrelated toxic organic cations in kidney and liver. Glu273, Glu278, Glu300 and Glu389 are conserved in the transmembrane regions. Substitution with alanine or aspartate reduced export of tetraethylammonium (TEA) and cimetidine, and several had altered substrate affinities (Matsumoto et al., 2008). Thus, all of these glutamate residues are involved in binding and/or transport of TEA and cimetidine, but their roles are different.

There are 59 MATE transporters in grapes (Vitis vinifera) (Watanabe et al. 2022). Group 1 may transport toxic compounds and alkaloids; Group 2 may transport polyphenolic compounds; Group 3 may transport organic acids, and Group 4 may transport plant hormones related to signal transduction. In addition to the known anthocyanin transporters, VvMATE37 and VvMATE39, a novel anthocyanin transporter, VvMATE38 in Group 2, was suggested as a key transporter for anthocyanin accumulation in grape berry skin. VvMATE46, VvMATE47, and VvMATE49 in Group 3 may contribute to Al3+ detoxification and Fe2+/Fe3+ translocation via organic acid transport (Watanabe et al. 2022).

The family includes hundreds of functionally uncharacterized but sequenced homologues from bacteria, archaea, and all eukaryotic kingdoms (Kuroda and Tsuchiya, 2009). A comprehensive review of the classes of efflux pump inhibitors from various sources, highlighting their structure-activity relationships, which can be useful for medicinal chemists in the pursuit of novel efflux pump inhibitors has appeared (Durães et al. 2018). A whole-body physiologically based pharmacokinetic study has characterized the interplay of OCTs (TC# 2.A.1.19) and MATEs in intestine, liver and kidney, predicting drug-drug interactions of metformin with perpetrators (Yang et al. 2021).

The probable transport reaction catalyzed by NorM, and possibly by other proteins of the MATE family is:

Antimicrobial (in) + nNa+ (out) → Antimicrobial (out) + nNa+ (in).

2.A.66.2 The Polysaccharide Transport (PST) Family

The protein members of the PST family are generally of 400-500 amino acyl residues in size and traverse the membrane as putative α-helical spanners twelve times. Analyses conducted in 1997 showed that they formed two major clusters. One is concerned with lipopolysaccharide O-antigen (undecaprenol pyrophosphate-linked O-antigen repeat unit) export (flipping from the cytoplasmic side to the periplasmic side of the inner membranes) in Gram-negative bacteria. On the periplasmic side, polymerization occurs catalyzed by Wzy. The other is concerned with exopolysaccharide or capsular polysaccharide export in both Gram-negative and Gram-positive bacteria. However, arachaeal and eukaryotic homologues are now recognized. The mechanism of energy coupling is not established, but homology with the MATE family suggests that they are secondary carriers. A review of Wzx undecaprenyl pyrophosphate (UndPP)-linked polysaccharide repeat units occurs by a substrate:product antiport mechanism (Islam and Lam 2012). These transporters may function together with auxiliary proteins that allow passage across just the cytoplasmic membrane or both membranes of the Gram-negative bacterial envelope. They may also regulate transport. Thus, each Gram-negative bacterial PST system specific for an exo- or capsular polysaccharide functions in conjunction with a cytoplasmic membrane-periplasmic auxiliary (MPA) protein with a cytoplasmic ATP-binding domain (MPA1-C; TC #3.C.3) as well as an outer membrane auxiliary protein (OMA; TC #3.C.5). Each Gram-positive bacterial PST system functions in conjunction with a homologous MPA1 + C pair of proteins equivalent to an MPA1-C proteins of Gram-negative bacteria. The C-domain has been shown to possess tyrosine protein kinase activity, so it may function in a regulatory capacity. The lipopolysaccharide exporters may function specifically in the translocation of the lipid-linked O-antigen side chain precursor from the inner leaflet of the cytoplasmic membrane to the outer leaflet (Islam and Lam 2012). In this respect they correlate in function with the members of the oligosaccharidyl-lipid flippase (OLF) family of the MOP flippase superfamily.

The generalized transport reaction catalyzed by PST family proteins is:

Polysaccharide (in) + energy → Polysaccharide (out).

2.A.66.3 The Oligosaccharidyl-lipid Flippase (OLF) Family

N-linked glycosylation in eukaryotic cells follows a conserved pathway in which a tetradecasaccharide substrate (Glc3Man9GlcNAc2) is initially assembled in the ER membrane as a dolichylpyrophosphate (Dol-PP)-linked intermediate before being transferred to an asparaginyl residue in a lumenal protein. An intermediate, Man5GlcNAc2-PP-Dol is made on the cytoplasmic side of the membrane and translocated across the membrane so that the oligosaccharide chain faces the ER lumen where biosynthesis continues to completion.

The flippase that catalyzes the translocation step is dependent on the Rft1 protein of S. cerevisiae (Helenius et al., 2002). Homologues are found in plants, animals and fungi including C. elegans, D. melanogaster, H. sapiens, A. thaliana, S. cerevisiae and S. pombe. The yeast protein, called the nuclear division Rft1 protein, is 574 aas with 12 putative TMSs. The homologue in A. thaliana is 401 aas in length with 8 or 9 putative TMSs while that in C. elegans is 522 aas long with 11 putative TMSs. These proteins are distantly related to MATE and PST family members and therefore are probably secondary carriers.

2.A.66.4 The Mouse Virulence Factor (MVF) Family

A single member of the MVF family, MviN of Salmonella typhimurium, has been shown to be an important virulence factor for this organism when infecting the mouse (Kutsukake et al., 1994). In several bacteria, mviN genes occur in operons including glnD genes that encode the uridylyl transferase that participates in the regulation of nitrogen metabolism (Rudnick et al., 2001). Nothing more is known about the function of this protein or any other member of the MVF family. However, these proteins are related to members of the PST and MATE families (>9 S.D.), and the greatest sequence similarity is found with members of the PST family. It is therefore possible that MVF family members are functionally related to PST family members and catalyze efflux by a cation antiport mechanism.

2.A.66.5 The Agrocin 84 Antibiotic Exporter (AgnG) Family

Agrocin 84 is a disubstituted adenine nucleotide antibiotic made by and specific for Agrobacteria. It is encoded by the pAgK84 plasmid of A. tumefaciens (Kim et al., 2006) and targets a tRNA synthetase (Reader et al., 2005). The agnG gene encodes a protein of 496 aas with 12-13 putative TMSs and a short hydrophilic N-terminal domain of 80 residues. AgnG is distantly related to members of the Mop superfamily, but is so distant, that it does not retrieve any such members in a TC BLAST search. Nevertheless, an NCBI BLAST search retrieves proteins of the PST and MVI families without iterations. agnG null mutants accumulate agrocin 84 intracellularly and do not export it (Kim et al., 2006).

The reaction catalyzed by AgnG is:

agrocin (in) agrocin (out)

2.A.66.6 The Putative Exopolysaccharide Exporter (EPS-E) Family

2.A.66.7 Putative O-Unit Flippase (OUF) Family

2.A.66.8 Unknown MOP-1 (U-MOP1) Family

2.A.66.9 The Progressive Ankylosis (Ank) Family

Craniometaphyseal dysplasia (CMD) is a bone dysplasia characterized by overgrowth and sclerosis of the craniofacial bones and abnormal modeling of the metaphyses of the tubular bones. Hyperostosis and sclerosis of the skull may lead to cranial nerve compressions resulting in hearing loss and facial palsy. An autosomal dominant form of the disorder has been linked to chromosome 5p15.2-p14.1 within a region harboring the human homolog (ANKH) of the mouse progressive ankylosis (ank) gene. The ANK protein spans the cell membrane and shuttles inorganic pyrophosphate (PPi), a major inhibitor of physiologic and pathologic calcification, bone mineralization and bone resorption (Nurnberg et al., 2001).

The ANK protein has 12 membrane-spanning helices with a central channel permitting the passage of PPi. Mutations occur at highly conserved amino acid residues presumed to be located in the cytosolic portion of the protein. The PPi channel ANK is concerned with bone formation and remodeling (Nurnberg et al., 2001).

2.A.66.10 LPS Precursor Flippase (LPS-F) Family

2.A.66.11 Uncharacterized MOP-11 (U-MOP11) Family

2.A.66.12 Uncharacterized MOP-12 (U-MOP12) Family